Target: TUBA8
Organism: Homo sapiens
Identifier: Q9NY65
Protein name: Tubulin alpha-8 chain

Regulation collected from pathway and interaction resources:
- ATAT1 (Alpha-tubulin N-acetyltransferase 1) activates TUBA8 [SIGNOR; PMID 29703898]
- ELP1+ELP2+ELP3+ELP4+ELP5+ELP6 complex activates TUBA8 [SIGNOR; PMID 19185337]
- NUMA1 (Nuclear mitotic apparatus protein 1) activates TUBA8 [SIGNOR; PMID 11956313]
- TTL (Tubulin--tyrosine ligase) inhibits TUBA8 [SIGNOR; PMID 22020298]
- Signalling regulators without a cited paper, each activates TUBA8: ESR1, SYK [Wang]
- Binding partners, no direction known: PXN [HPRD, Wang; PMID 10840040]; SIAH1 [HPRD, SPIKE; PMID 11146551, 16713569]

Intercellular roles and location: intracellular, intracellular intercellular related